Pathway: pyruvate fermentation to lactate
Organism: Staphylococcus aureus (strain JH9)

Class: Fermentation

Sub-pathway: (S)-lactate from pyruvate
Step 1 of 1: L-lactate dehydrogenase 1, gene ldh1 (SaurJH9_0225), UniProt A5IPA9, EC 1.1.1.27
  (S)-lactate + NAD(+) = pyruvate + NADH + H(+) [RHEA:23444]
  Location: Cytoplasm
  Evidence for the pathway: by sequence model
Step 1 of 1: L-lactate dehydrogenase 2, gene ldh2 (SaurJH9_2624), UniProt A5IW27, EC 1.1.1.27
  (S)-lactate + NAD(+) = pyruvate + NADH + H(+) [RHEA:23444]
  Location: Cytoplasm
  Evidence for the pathway: by sequence model
